EC 1.11.1.11, L-ascorbate peroxidase (SABIO-RK enzyme)
Other names: L-ascorbate:hydrogen-peroxide oxidoreductase; L-ascorbic acid peroxidase; L-ascorbic acid-specific peroxidase; ascorbate peroxidase; ascorbic acid peroxidase
Class: Oxidoreductases > Acting on a peroxide as acceptor (peroxidases) > Peroxidase

Reactions measured:
- L-Ascorbate + H2O2 <-> 2 H2O + Dehydroascorbate
- L-Ascorbate + H2O2 <-> 2 H2O + L-Dehydroascorbate